A compound

Properties:
Formula: C36H56O9
Exact mass: 632.3924
Mol weight: 632.82

Classification:
Lipids > PR  Prenol lipids > PR01 Isoprenoids > PR0106 C30 isoprenoids (triterpenes) > PR010615 Oleanane triterpenoids
Phytochemical compounds > Terpenoids > Triterpenoids (C30) > Oleananes

This compound is Oleanoic acid 3-O-glucuronide.
KEGG compound C08964
Also called: Silphioside F

Cross-references:
CAS: 26020-14-4
PubChem: 11156
LIPIDMAPS: LMPR0106150003
KNApSAcK: C00003538
NIKKAJI: J70.011H
